A human signalling or metabolic network element (an asterisk marks a variant)

Definition:
GHRL -> (GHSR,MRAP2) -> (GNA11,GNAQ)

Steps:
1. GHRL activates (GHSR,MRAP2).
2. (GHSR,MRAP2) activates (GNA11,GNAQ).

Genes:
- GHRL; ghrelin and obestatin prepropeptide (GeneID 51738)
- GHSR; growth hormone secretagogue receptor (GeneID 2693)
- MRAP2; melanocortin 2 receptor accessory protein 2 (GeneID 112609)
- GNA11; G protein subunit alpha 11 (GeneID 2767)
- GNAQ; G protein subunit alpha q (GeneID 2776)

This network is GHRL-GHSR signaling.
KEGG network element N01782, Homo sapiens
Type: Reference

Network maps:
- GHRH-GH-IGF signaling (nt06324)

References:
- Gross JD et al. Ghrelin receptor signaling in health and disease: a biased view. Trends Endocrinol Metab 34:106-118 (2023) doi:10.1016/j.tem.2022.12.001
